piperlongumine
Homo sapiens, Comparative Toxicogenomics Database, MeSH C498077

Piperlongumine results in decreased expression of mRNA:
- BCL2, BIRC5, CDH2, CTNNB1, FN1, NFKB1, TNF, TWIST1 (PMID 35085581)
- KEAP1, NFE2L2 (PMID 38242274)

Piperlongumine results in decreased expression of protein:
- CCND1, CDK4, CDK6 (PMID 29109039)
- KEAP1, MKI67, NFE2L2 (PMID 38242274)

Piperlongumine results in increased expression of protein:
- GSDMD, IL18, IL1B, NLRP3, PYCARD, TXNIP (PMID 38242274)

Piperlongumine results in increased expression of mRNA:
- BAX, CCND1, SMAD4, TP53 (PMID 35085581)
- TXNIP (PMID 38242274)

Piperlongumine affects the localization of protein:
- CDKN1A, FOXO1, NFKBIA, TP53 (PMID 26026911)
- RELA (PMID 29109039)

Piperlongumine results in decreased phosphorylation of protein:
- AKT1, RB1 (PMID 29109039)

Piperlongumine analog results in increased cleavage of protein:
- CASP3, GSDME (PMID 31518571)

Piperlongumine results in increased phosphorylation of protein:
- MAPK1, MAPK3 (PMID 29109039)

Piperlongumine analog results in decreased expression of protein:
- BCL2 (PMID 31518571)

Piperlongumine results in increased cleavage of protein:
- CASP1 (PMID 38242274)

Piperlongumine results in increased activity of protein:
- HSF1 (PMID 34170685)

Interactions in context:
- piperlongumine binds to and results in decreased phosphorylation of and results in decreased activity of AKT1 protein (PMID 32798277)
- [Doxorubicin co-treated with piperlongumine] results in increased expression of BAX protein (PMID 30611789)
- Acetylcysteine inhibits the reaction [piperlongumine results in increased cleavage of CASP1 protein] (PMID 38242274)
- Dimethyl Fumarate inhibits the reaction [piperlongumine results in increased cleavage of CASP1 protein] (PMID 38242274)
- ruscogenin inhibits the reaction [piperlongumine results in increased cleavage of CASP1 protein] (PMID 38242274)
- [Doxorubicin co-treated with piperlongumine] results in increased cleavage of CASP3 protein (PMID 30611789)
- piperlongumine binds to and results in decreased activity of CBR1 protein (PMID 30611789)
- piperlongumine inhibits the reaction [CDKN1A protein binds to XPO1 protein] (PMID 26026911)
- piperlongumine analog inhibits the reaction [TNF protein results in increased phosphorylation of CHUK protein] (PMID 31518571)
- piperlongumine inhibits the reaction [FOXO1 protein binds to XPO1 protein] (PMID 26026911)
- Acetylcysteine inhibits the reaction [piperlongumine results in increased expression of GSDMD protein] (PMID 38242274)
- Dimethyl Fumarate inhibits the reaction [piperlongumine results in increased expression of GSDMD protein] (PMID 38242274)
- ruscogenin inhibits the reaction [piperlongumine results in increased expression of GSDMD protein] (PMID 38242274)
- piperlongumine analog inhibits the reaction [TNF protein results in increased phosphorylation of IKBKB protein] (PMID 31518571)
- Acetylcysteine inhibits the reaction [piperlongumine results in increased expression of IL18 protein] (PMID 38242274)
- Dimethyl Fumarate inhibits the reaction [piperlongumine results in increased expression of IL18 protein] (PMID 38242274)
- ruscogenin inhibits the reaction [piperlongumine results in increased expression of IL18 protein] (PMID 38242274)
- Acetylcysteine inhibits the reaction [piperlongumine results in increased expression of IL1B protein] (PMID 38242274)
- Dimethyl Fumarate inhibits the reaction [piperlongumine results in increased expression of IL1B protein] (PMID 38242274)
- ruscogenin inhibits the reaction [piperlongumine results in increased expression of IL1B protein] (PMID 38242274)
- Acetylcysteine inhibits the reaction [piperlongumine analog inhibits the reaction [TNF protein results in increased degradation of NFKBIA protein]] (PMID 31518571)
- piperlongumine analog inhibits the reaction [TNF protein results in increased degradation of NFKBIA protein] (PMID 31518571)
- piperlongumine inhibits the reaction [NFKBIA protein binds to XPO1 protein] (PMID 26026911)
- Acetylcysteine inhibits the reaction [piperlongumine results in increased expression of NLRP3 protein] (PMID 38242274)
- Dimethyl Fumarate inhibits the reaction [piperlongumine results in increased expression of NLRP3 protein] (PMID 38242274)
- ruscogenin inhibits the reaction [piperlongumine results in increased expression of NLRP3 protein] (PMID 38242274)
- [Doxorubicin co-treated with piperlongumine] results in increased cleavage of PARP1 protein (PMID 30611789)
- Acetylcysteine inhibits the reaction [piperlongumine results in increased expression of PYCARD protein] (PMID 38242274)
- Dimethyl Fumarate inhibits the reaction [piperlongumine results in increased expression of PYCARD protein] (PMID 38242274)
- ruscogenin inhibits the reaction [piperlongumine results in increased expression of PYCARD protein] (PMID 38242274)
- piperlongumine inhibits the reaction [TP73 protein binds to XPO1 protein] (PMID 26026911)
- piperlongumine binds to and results in decreased activity of XPO1 protein (PMID 26026911)
- XPO1 protein mutant form results in decreased susceptibility to piperlongumine (PMID 26026911)

Effects on cell and tissue processes:
- [Doxorubicin co-treated with piperlongumine] results in decreased actin cytoskeleton organization, in Prostate, Cell Line, Tumor (PMID 30611789)
- piperlongumine results in increased apoptotic chromosome condensation, in Bone and Bones, Cell Line, Tumor (PMID 35085581)
- [piperlongumine results in increased apoptotic process] which results in increased apoptotic chromosome condensation, in Bone and Bones, Cell Line, Tumor (PMID 35085581)
- piperlongumine results in increased apoptotic process, in Cell Line, Tumor (PMID 32798277)
- piperlongumine results in increased apoptotic process, in Bone and Bones, Cell Line, Tumor (PMID 35085581)
- [piperlongumine results in increased apoptotic process] which results in increased nuclear fragmentation involved in apoptotic nuclear change, in Bone and Bones, Cell Line, Tumor (PMID 35085581)
- piperlongumine promotes the reaction [Fluorouracil results in decreased cell population proliferation], in Colon, Cell Line, Tumor (PMID 17541943)
- piperlongumine promotes the reaction [Fluorouracil results in decreased cell population proliferation], in Brain, Cell Line, Tumor (PMID 17541943)
- piperlongumine promotes the reaction [Fluorouracil results in decreased cell population proliferation], in HL-60 Cells (PMID 17541943)
- piperlongumine promotes the reaction [Fluorouracil results in decreased cell population proliferation], in Breast, Cell Line, Tumor (PMID 17541943)
- piperlongumine results in decreased cell population proliferation, in A549 Cells (PMID 29109039)
- piperlongumine results in decreased cell population proliferation, in Cell Line, Tumor (PMID 32798277)
- Doxorubicin promotes the reaction [piperlongumine results in decreased cellular metabolic process], in Bone and Bones, Cell Line, Tumor (PMID 35085581)
- piperlongumine promotes the reaction [Doxorubicin results in decreased cellular metabolic process], in Bone and Bones, Cell Line, Tumor (PMID 35085581)
- piperlongumine results in decreased cellular metabolic process, in Bone and Bones, Cell Line, Tumor (PMID 35085581)
- [piperlongumine results in increased susceptibility to Doxorubicin] which results in decreased cellular metabolic process, in Bone and Bones, Cell Line, Tumor (PMID 35085581)
- piperlongumine results in decreased DNA replication, in Cell Line, Tumor (PMID 32798277)
- [piperlongumine affects mitotic cell cycle process] which results in increased G2/M transition of mitotic cell cycle, in Bone and Bones, Cell Line, Tumor (PMID 35085581)
- piperlongumine affects mitotic cell cycle process, in Bone and Bones, Cell Line, Tumor (PMID 35085581)
- [Doxorubicin co-treated with piperlongumine] results in increased negative regulation of cell migration, in Prostate, Cell Line, Tumor (PMID 30611789)
- Acetylcysteine inhibits the reaction [piperlongumine analog results in increased negative regulation of cell population proliferation], in A549 Cells (PMID 31518571)
- Acetylcysteine inhibits the reaction [piperlongumine results in increased negative regulation of cell population proliferation], in Esophagus, Cell Line, Tumor (PMID 38242274)
- Dimethyl Fumarate inhibits the reaction [piperlongumine results in increased negative regulation of cell population proliferation], in Esophagus, Cell Line, Tumor (PMID 38242274)
- Doxorubicin promotes the reaction [piperlongumine results in increased negative regulation of cell population proliferation], in Prostate, Cell Line, Tumor (PMID 30611789)
- IKBKB protein inhibits the reaction [piperlongumine analog results in increased negative regulation of cell population proliferation] (PMID 31518571)
- piperlongumine analog results in increased negative regulation of cell population proliferation, in Lung, Cell Line, Tumor (PMID 31518571)
- piperlongumine promotes the reaction [Doxorubicin results in increased negative regulation of cell population proliferation], in Prostate, Cell Line, Tumor (PMID 30611789)
- piperlongumine results in increased negative regulation of cell population proliferation, in Prostate, Cell Line, Tumor (PMID 30611789)
- piperlongumine results in increased negative regulation of cell population proliferation, in Lung, Cell Line, Tumor (PMID 31518571)
- piperlongumine results in increased negative regulation of cell population proliferation, in Esophagus, Cell Line, Tumor (PMID 38242274)
- ruscogenin inhibits the reaction [piperlongumine results in increased negative regulation of cell population proliferation], in Esophagus, Cell Line, Tumor (PMID 38242274)
- piperlongumine results in increased negative regulation of mitotic cell cycle, in A549 Cells (PMID 29109039)
- piperlongumine results in increased nuclear fragmentation involved in apoptotic nuclear change, in Bone and Bones, Cell Line, Tumor (PMID 35085581)
- [Doxorubicin co-treated with piperlongumine] results in increased positive regulation of apoptotic process, in Prostate, Cell Line, Tumor (PMID 30611789)
- piperlongumine analog results in increased positive regulation of apoptotic process, in A549 Cells (PMID 31518571)
- piperlongumine results in increased positive regulation of cell death, in HeLa Cells (PMID 26026911)
- [Doxorubicin co-treated with piperlongumine] results in increased positive regulation of focal adhesion disassembly, in Prostate, Cell Line, Tumor (PMID 30611789)
- piperlongumine results in decreased positive regulation of protein export from nucleus, in HeLa Cells (PMID 26026911)
- Acetylcysteine inhibits the reaction [piperlongumine results in increased positive regulation of pyroptosis], in Esophagus, Cell Line, Tumor (PMID 38242274)
- Dimethyl Fumarate inhibits the reaction [piperlongumine results in increased positive regulation of pyroptosis], in Esophagus, Cell Line, Tumor (PMID 38242274)
- piperlongumine results in increased positive regulation of pyroptosis, in Esophagus, Cell Line, Tumor (PMID 38242274)
- ruscogenin inhibits the reaction [piperlongumine results in increased positive regulation of pyroptosis], in Esophagus, Cell Line, Tumor (PMID 38242274)
- piperlongumine analog results in increased positive regulation of reactive oxygen species biosynthetic process, in A549 Cells (PMID 31518571)
- Acetylcysteine inhibits the reaction [piperlongumine analog results in increased pyroptosis], in A549 Cells (PMID 31518571)
- IKBKB protein inhibits the reaction [piperlongumine analog results in increased pyroptosis] (PMID 31518571)
- piperlongumine analog results in increased pyroptosis, in A549 Cells (PMID 31518571)
- piperlongumine results in increased reactive oxygen species biosynthetic process, in A549 Cells (PMID 29109039)
- Acetylcysteine inhibits the reaction [[piperlongumine affects reactive oxygen species metabolic process] which results in increased abundance of Reactive Oxygen Species], in Esophagus, Cell Line, Tumor (PMID 38242274)
- Dimethyl Fumarate inhibits the reaction [[piperlongumine affects reactive oxygen species metabolic process] which results in increased abundance of Reactive Oxygen Species], in Esophagus, Cell Line, Tumor (PMID 38242274)
- piperlongumine affects reactive oxygen species metabolic process, in Bone and Bones, Cell Line, Tumor, Intracellular Space (PMID 35085581)
- [piperlongumine affects reactive oxygen species metabolic process] which results in increased abundance of Reactive Oxygen Species, in Bone and Bones, Cell Line, Tumor, Intracellular Space (PMID 35085581)
- [piperlongumine affects reactive oxygen species metabolic process] which results in increased abundance of Reactive Oxygen Species, in Esophagus, Cell Line, Tumor, Heterografts (PMID 38242274)
- [piperlongumine affects reactive oxygen species metabolic process] which results in increased abundance of Reactive Oxygen Species, in Esophagus, Cell Line, Tumor (PMID 38242274)
- ruscogenin inhibits the reaction [[piperlongumine affects reactive oxygen species metabolic process] which results in increased abundance of Reactive Oxygen Species], in Esophagus, Cell Line, Tumor (PMID 38242274)
- piperlongumine affects regulation of cell cycle, in Cell Line, Tumor (PMID 32798277)
- Acetylcysteine inhibits the reaction [piperlongumine results in decreased wound healing, spreading of cells], in Esophagus, Cell Line, Tumor (PMID 38242274)
- Dimethyl Fumarate inhibits the reaction [piperlongumine results in decreased wound healing, spreading of cells], in Esophagus, Cell Line, Tumor (PMID 38242274)
- piperlongumine results in decreased wound healing, spreading of cells, in Bone and Bones, Cell Line, Tumor (PMID 35085581)
- piperlongumine results in decreased wound healing, spreading of cells, in Esophagus, Cell Line, Tumor (PMID 38242274)
- ruscogenin inhibits the reaction [piperlongumine results in decreased wound healing, spreading of cells], in Esophagus, Cell Line, Tumor (PMID 38242274)
- piperlongumine results in decreased xenobiotic catabolic process, in Liver, Cytosol (PMID 30611789)
- [piperlongumine results in decreased xenobiotic catabolic process] which results in decreased chemical synthesis of adriamycinol, in Liver, Cytosol (PMID 30611789)
- [piperlongumine results in decreased xenobiotic catabolic process] which results in decreased metabolism of Doxorubicin, in Liver, Cytosol (PMID 30611789)
